A KEGG module

Reaction steps
(1) Ubiquinone + NADH + H+ => Ubiquinol + NAD+. Ubiquinone + NADH + H+ + 4 H+ <=> Ubiquinol + NAD+ + 4 H+ (R11945, EC 7.1.1.2).

Required orthologs, block by block
(1) complex of NADH dehydrogenase (ubiquinone) 1 alpha subcomplex subunit 1 (NDUFA1, K03945) + NADH dehydrogenase (ubiquinone) 1 alpha subcomplex subunit 2 (NDUFA2, K03946) + NADH dehydrogenase (ubiquinone) 1 alpha subcomplex subunit 3 (NDUFA3, K03947) + NADH dehydrogenase (ubiquinone) 1 alpha subcomplex subunit 4 (NDUFA4, K03948) + NADH dehydrogenase (ubiquinone) 1 alpha subcomplex subunit 5 (NDUFA5, K03949) + NADH dehydrogenase (ubiquinone) 1 alpha subcomplex subunit 6 (NDUFA6, K03950) + NADH dehydrogenase (ubiquinone) 1 alpha subcomplex subunit 7 (NDUFA7, K03951) + NADH dehydrogenase (ubiquinone) 1 alpha subcomplex subunit 8 (NDUFA8, K03952) + NADH dehydrogenase (ubiquinone) 1 alpha subcomplex subunit 9 (NDUFA9, K03953) + NADH dehydrogenase (ubiquinone) 1 alpha subcomplex subunit 10 (NDUFA10, K03954) + NADH dehydrogenase (ubiquinone) 1 alpha/beta subcomplex 1, acyl-carrier protein (NDUFAB1, K03955) + NADH dehydrogenase (ubiquinone) 1 alpha subcomplex subunit 11 (NDUFA11, K03956) + NADH dehydrogenase (ubiquinone) 1 alpha subcomplex subunit 12 (NDUFA12, K11352) + NADH dehydrogenase (ubiquinone) 1 alpha subcomplex subunit 13 (NDUFA13, K11353)

Logical definition
K03945+K03946+K03947+K03948+K03949+K03950+K03951+K03952+K03953+K03954+K03955+K03956+K11352+K11353

The module described above: NADH dehydrogenase (ubiquinone) 1 alpha subcomplex
KEGG module M00146
Class: Pathway modules > Energy metabolism > ATP synthesis

Pathways
- Oxidative phosphorylation (map00190)
- Metabolic pathways (map01100)
